Fatty acid biosynthesis in Gallus gallus (Chicken)

Class: Lipid metabolism

Member: Very long chain fatty acid elongase 6, gene ELOVL6, UniProt Q5ZJR8, EC 2.3.1.199
  a very-long-chain acyl-CoA + malonyl-CoA + H(+) => a very-long-chain 3-oxoacyl-CoA + CO2 + CoA [RHEA:32727]
  hexadecanoyl-CoA + malonyl-CoA + H(+) => 3-oxooctadecanoyl-CoA + CO2 + CoA [RHEA:35315]
  (9Z)-hexadecenoyl-CoA + malonyl-CoA + H(+) => 3-oxo-(11Z)-octadecenoyl-CoA + CO2 + CoA [RHEA:39675]
  dodecanoyl-CoA + malonyl-CoA + H(+) => 3-oxotetradecanoyl-CoA + CO2 + CoA [RHEA:60140]
  tetradecanoyl-CoA + malonyl-CoA + H(+) => 3-oxohexadecanoyl-CoA + CO2 + CoA [RHEA:39167]
  (9Z)-octadecenoyl-CoA + malonyl-CoA + H(+) => 3-oxo-(11Z)-eicosenoyl-CoA + CO2 + CoA [RHEA:36511]
  (9Z,12Z)-octadecadienoyl-CoA + malonyl-CoA + H(+) => (11Z,14Z)-3-oxoicosa-11,14-dienoyl-CoA + CO2 + CoA [RHEA:36503]
  (9Z,12Z,15Z)-octadecatrienoyl-CoA + malonyl-CoA + H(+) => (11Z,14Z,17Z)-3-oxoeicosatrienoyl-CoA + CO2 + CoA [RHEA:36523]
  Regulation: The reaction is stimulated by the presence of HSD17B12, the enzyme catalyzing the second step of the elongation cycle.
  Location: Endoplasmic reticulum membrane; Multi-pass membrane protein
  Function: Catalyzes the first and rate-limiting reaction of the four reactions that constitute the long-chain fatty acids elongation cycle. This endoplasmic reticulum-bound enzymatic process allows the addition of 2 carbons to the chain of long- and very long-chain fatty acids (VLCFAs) per cycle. Condensing enzyme that elongates fatty acids with 12, 14 and 16 carbons with higher activity toward C16:0 acyl-CoAs. Catalyzes the synthesis of unsaturated C16 long chain fatty acids and, to a lesser extent, C18:0 and those with low desaturation degree. May participate in the production of saturated and monounsaturated VLCFAs of different chain lengths that are involved in multiple biological processes as precursors of membrane lipids and lipid mediators.
  Evidence for the pathway: by sequence model
Member: Fatty acid synthase, gene FASN, UniProt P12276, EC 2.3.1.85, 2.3.1.38, 2.3.1.39, 2.3.1.41, 1.1.1.100, 4.2.1.59, 1.3.1.39, 3.1.2.14
  acetyl-CoA + n malonyl-CoA + 2n NADPH + 2n H(+) = a long-chain fatty acid + (n+1) CoA + n CO2 + 2n NADP(+). PMID:3182791, PMID:6361031, PMID:6654913, PMID:6654914
  holo-[ACP] + acetyl-CoA => acetyl-[ACP] + CoA [RHEA:41788] PMID:6654913, PMID:6654914
  holo-[ACP] + malonyl-CoA => malonyl-[ACP] + CoA [RHEA:41792] PMID:6654913, PMID:6654914
  a fatty acyl-[ACP] + malonyl-[ACP] + H(+) => a 3-oxoacyl-[ACP] + holo-[ACP] + CO2 [RHEA:22836] PMID:6654913
  a 3-oxoacyl-[ACP] + NADPH + H(+) => a (3R)-hydroxyacyl-[ACP] + NADP(+) [RHEA:17397] PMID:3182791, PMID:6361031, PMID:6654913
  a (3R)-hydroxyacyl-[ACP] => a (2E)-enoyl-[ACP] + H2O [RHEA:13097] PMID:3182791, PMID:6654913
  a (2E)-enoyl-[ACP] + NADPH + H(+) => a 2,3-saturated acyl-[ACP] + NADP(+) [RHEA:22564] PMID:6654913
  hexadecanoyl-[ACP] + H2O => hexadecanoate + holo-[ACP] + H(+) [RHEA:41932] PMID:1939144, PMID:2681189, PMID:6654913
  acetyl-[ACP] + malonyl-[ACP] + H(+) => 3-oxobutanoyl-[ACP] + holo-[ACP] + CO2 [RHEA:41800]
  3-oxobutanoyl-[ACP] + NADPH + H(+) => (3R)-hydroxybutanoyl-[ACP] + NADP(+) [RHEA:41804] PMID:3182791, PMID:6361031, PMID:6654913
  (3R)-hydroxybutanoyl-[ACP] => (2E)-butenoyl-[ACP] + H2O [RHEA:41808] PMID:3182791, PMID:6654913
  (2E)-butenoyl-[ACP] + NADPH + H(+) => butanoyl-[ACP] + NADP(+) [RHEA:41812]
  butanoyl-[ACP] + malonyl-[ACP] + H(+) => 3-oxohexanoyl-[ACP] + holo-[ACP] + CO2 [RHEA:41820]
  3-oxohexanoyl-[ACP] + NADPH + H(+) => (3R)-hydroxyhexanoyl-[ACP] + NADP(+) [RHEA:41824]
  (3R)-hydroxyhexanoyl-[ACP] => (2E)-hexenoyl-[ACP] + H2O [RHEA:41828]
  (2E)-hexenoyl-[ACP] + NADPH + H(+) => hexanoyl-[ACP] + NADP(+) [RHEA:41832]
  hexanoyl-[ACP] + malonyl-[ACP] + H(+) => 3-oxooctanoyl-[ACP] + holo-[ACP] + CO2 [RHEA:41836]
  3-oxooctanoyl-[ACP] + NADPH + H(+) => (3R)-hydroxyoctanoyl-[ACP] + NADP(+) [RHEA:41840]
  (3R)-hydroxyoctanoyl-[ACP] => (2E)-octenoyl-[ACP] + H2O [RHEA:41844]
  (2E)-octenoyl-[ACP] + NADPH + H(+) => octanoyl-[ACP] + NADP(+) [RHEA:41848]
  octanoyl-[ACP] + malonyl-[ACP] + H(+) => 3-oxodecanoyl-[ACP] + holo-[ACP] + CO2 [RHEA:41852]
  3-oxodecanoyl-[ACP] + NADPH + H(+) => (3R)-hydroxydecanoyl-[ACP] + NADP(+) [RHEA:41856]
  (3R)-hydroxydecanoyl-[ACP] => (2E)-decenoyl-[ACP] + H2O [RHEA:41860]
  (2E)-decenoyl-[ACP] + NADPH + H(+) => decanoyl-[ACP] + NADP(+) [RHEA:41864]
  decanoyl-[ACP] + malonyl-[ACP] + H(+) => 3-oxododecanoyl-[ACP] + holo-[ACP] + CO2 [RHEA:41868]
  3-oxododecanoyl-[ACP] + NADPH + H(+) => (3R)-hydroxydodecanoyl-[ACP] + NADP(+) [RHEA:41872]
  (3R)-hydroxydodecanoyl-[ACP] => (2E)-dodecenoyl-[ACP] + H2O [RHEA:41876]
  (2E)-dodecenoyl-[ACP] + NADPH + H(+) => dodecanoyl-[ACP] + NADP(+) [RHEA:41880]
  dodecanoyl-[ACP] + malonyl-[ACP] + H(+) => 3-oxotetradecanoyl-[ACP] + holo-[ACP] + CO2 [RHEA:41884]
  3-oxotetradecanoyl-[ACP] + NADPH + H(+) => (3R)-hydroxytetradecanoyl-[ACP] + NADP(+) [RHEA:41888]
  (3R)-hydroxytetradecanoyl-[ACP] => (2E)-tetradecenoyl-[ACP] + H2O [RHEA:41892]
  (2E)-tetradecenoyl-[ACP] + NADPH + H(+) => tetradecanoyl-[ACP] + NADP(+) [RHEA:41896]
  tetradecanoyl-[ACP] + malonyl-[ACP] + H(+) => 3-oxohexadecanoyl-[ACP] + holo-[ACP] + CO2 [RHEA:41900]
  3-oxohexadecanoyl-[ACP] + NADPH + H(+) => (3R)-hydroxyhexadecanoyl-[ACP] + NADP(+) [RHEA:41904]
  (3R)-hydroxyhexadecanoyl-[ACP] => (2E)-hexadecenoyl-[ACP] + H2O [RHEA:41908]
  (2E)-hexadecenoyl-[ACP] + NADPH + H(+) => hexadecanoyl-[ACP] + NADP(+) [RHEA:41912]
  hexadecanoyl-[ACP] + malonyl-[ACP] + H(+) => 3-oxooctadecanoyl-[ACP] + holo-[ACP] + CO2 [RHEA:41916]
  3-oxooctadecanoyl-[ACP] + NADPH + H(+) => (3R)-hydroxyoctadecanoyl-[ACP] + NADP(+) [RHEA:41920]
  (3R)-hydroxyoctadecanoyl-[ACP] => (2E)-octadecenoyl-[ACP] + H2O [RHEA:41924]
  (2E)-octadecenoyl-[ACP] + NADPH + H(+) => octadecanoyl-[ACP] + NADP(+) [RHEA:41928]
  tetradecanoyl-[ACP] + H2O => tetradecanoate + holo-[ACP] + H(+) [RHEA:30123]
  octadecanoyl-[ACP] + H2O => octadecanoate + holo-[ACP] + H(+) [RHEA:63204] PMID:2681189
  Regulation: Cerulenin, a potent non-competitive pharmacological inhibitor of FAS, binds covalently to the active site of the condensing enzyme region, inactivating a key enzyme step in fatty acid synthesis.
  Function: Fatty acid synthetase is a multifunctional enzyme that catalyzes the de novo biosynthesis of long-chain saturated fatty acids starting from acetyl-CoA and malonyl-CoA in the presence of NADPH. This multifunctional protein contains 7 catalytic activities and a site for the binding of the prosthetic group 4'-phosphopantetheine of the acyl carrier protein ([ACP]) domain.
  Evidence for the pathway: experimental (PMID:3182791, PMID:6361031, PMID:6654913, PMID:6654914)
Member: Very-long-chain (3R)-3-hydroxyacyl-CoA dehydratase, gene HACD3, UniProt Q5ZM57, EC 4.2.1.134
  a very-long-chain (3R)-3-hydroxyacyl-CoA => a very-long-chain (2E)-enoyl-CoA + H2O [RHEA:45812]
  (3R)-hydroxyhexadecanoyl-CoA => (2E)-hexadecenoyl-CoA + H2O [RHEA:39159]
  Location: Endoplasmic reticulum membrane; Multi-pass membrane protein
  Evidence for the pathway: by similarity
